Text mining of the figure suggests these Homo sapiens genes: FOXP3, CD4, CD28, CD80, CD86, TEC, TH

Caption: Regulatory T cell development (Churlaud et al. ; Josefowicz and Rudensky ; Kosten and Rustemeyer ; Zhang et al. ). Thymus-derived regulatory T cells (tTregs) can develop from SP CD4+CD8− thymocytes (a), or an alternative pathway of their development from DN is hypothesized (b); CD8+CD25+Foxp3+ Tregs can also arise in the thymus from SP CD8+CD4− thymocytes (c). Both thymic Tregs migrate to peripheral lymphoid organs as mature T cells exhibiting suppressive potential. Peripherally induced Tregs differentiate from antigen-activated naive Th CD4+ cells into pTregs of CD4+CD25+Foxp3+ phenotype. Additionally, Tr1 and Th3 are generated (d); naive T CD8+ cells can differentiate into CD8+CD28− Tregs (e); γδ Tregs can arise from antigen-activated γδ T cells (f). DN double-negative, DP double-positive, SP single-positive, TEC thymic epithelial cells, DC dendritic cells
Paper: Expanding Diversity and Common Goal of Regulatory T and B Cells. I: Origin, Phenotype, Mechanisms. Katarzyna Bocian, et al. Arch Immunol Ther Exp (Warsz). 2017;65(6):501-520. PMC5688216, F1
Pathway figure: Regulatory T cell development (Churlaud et al
